# Sulfabenzamide Drug Metabolism (PW132603)

Organism: Homo sapiens
Category: Metabolic

## Description
Sulfabenzamide is a drug that is not metabolized by the human body as determined by current research and biotransformer analysis. Sulfabenzamide passes through the liver and is then excreted from the body mainly through the kidney.

## Proteins
Solute carrier organic anion transporter family member 1B1 (SLCO1B1, Q9Y6L6)

## Compounds and other labels in the diagram
Liver

## References
PMID 29126136